BETA2-Cyclin D1 complex

Organism: Homo sapiens

Subunits
G1/S-specific cyclin-D1 (CCND1, UniProt P24385). Regulatory component of the cyclin D1-CDK4 (DC) complex that phosphorylates and inhibits members of the retinoblastoma (RB) protein family including RB1 and regulates the cell-cycle during G(1)/S transition. Phosphorylation of RB1 allows dissociation of the transcription factor E2F from the RB/E2F complex and the subsequent transcription of E2F target genes which are responsible for the progression through the G(1) phase. Hypophosphorylates RB1 in early G(1) phase. Cyclin D-CDK4 complexes are major integrators of various mitogenenic and antimitogenic signals. Also substrate for SMAD3, phosphorylating SMAD3 in a cell-cycle-dependent manner and repressing its transcriptional activity. Component of the ternary complex, cyclin D1/CDK4/CDKN1B, required for nuclear translocation and activity of the cyclin D-CDK4 complex. Exhibits transcriptional corepressor activity with INSM1 on the NEUROD1 and INS promoters in a cell cycle-independent manner.
Neurogenic differentiation factor 1 (NEUROD1, UniProt Q13562). Acts as a transcriptional activator: mediates transcriptional activation by binding to E box-containing promoter consensus core sequences 5'-CANNTG-3'. Associates with the p300/CBP transcription coactivator complex to stimulate transcription of the secretin gene as well as the gene encoding the cyclin-dependent kinase inhibitor CDKN1A. Contributes to the regulation of several cell differentiation pathways, like those that promote the formation of early retinal ganglion cells, inner ear sensory neurons, granule cells forming either the cerebellum or the dentate gyrus cell layer of the hippocampus, endocrine islet cells of the pancreas and enteroendocrine cells of the small intestine. Together with PAX6 or SIX3, is required for the regulation of amacrine cell fate specification. Also required for dendrite morphogenesis and maintenance in the cerebellar cortex. Associates with chromatin to enhancer regulatory elements in genes encoding key transcriptional regulators of neurogenesis (By similarity).